MNXR173018: UDP-glucose--hexose-1-phosphate uridylyltransferase

Reaction: GalT-UMP (MNXM1100281) + D-glucopyranose 1-phosphate (MNXM1364212) = GalT (MNXM1100282) + UDP-alpha-D-glucose (MNXM1364019)
Not balanced or not checked.
EC numbers: 2.7.7.12 (UDP-glucose--hexose-1-phosphate uridylyltransferase)

The same reaction in each source database:
- SABIO-RK 15248: UDPglucose + GalT = D-Glucose 1-phosphate + GalT-UMP
